MNXR170143: reaction in the MetaNetX namespace

Reaction: reduced [NADPH--hemoprotein reductase] (MNXM1090405) + cholestanol (MNXM731143) + O2 (MNXM735438) = oxidized [NADPH--hemoprotein reductase] (MNXM1090406) + (24S)-hydroxycholestanol (MNXM745336) + H2O (WATER)
Not balanced or not checked.
Compounds:
- reduced [NADPH--hemoprotein reductase] (MNXM1090405; rheaG:11964)
- cholestanol (MNXM731143; chebi:86570), C27H48O, charge 0, SMILES CC(C)CCC[C@@H](C)[C@H]1CC[C@H]2[C@@H]3CC[C@H]4C[C@@H](O)CC[C@]4(C)[C@H]3CC[C@]12C
- O2 (MNXM735438; chebi:15379), O2, charge 0, SMILES O=O
- oxidized [NADPH--hemoprotein reductase] (MNXM1090406; rheaG:11965)
- (24S)-hydroxycholestanol (MNXM745336; chebi:137687), C27H48O2, charge 0, SMILES CC(C)[C@@H](O)CC[C@@H](C)[C@H]1CC[C@H]2[C@@H]3CC[C@H]4C[C@@H](O)CC[C@]4(C)[C@H]3CC[C@]12C
- H2O (WATER; mnx:WATER), H2O, charge 0, SMILES [H]O[H]

The same reaction in each source database:
- Rhea 53808: cholestanol + reduced [NADPH--hemoprotein reductase] + O2 = (24S)-hydroxycholestanol + oxidized [NADPH--hemoprotein reductase] + H2O + H(+)
